methylenediurea amidohydrolase
KEGG reaction R13629

Equation:
Methylenediurea + 2 H2O <=> Urea + Formaldehyde + 2 Ammonia + CO2

Enzymes:
  3.5.3.22 proclavaminate amidinohydrolase (EC 3.5.1.141)

Comment:
  four-step reaction (see R13629, R05170+R05171+R05172+R13630)
